MNXR205734: reaction in the MetaNetX namespace

Reaction: [Pyruvate Dehydrogenase (Acetyl-Transferring)] (MNXM1563728) + phosphate (MNXM9) = Hydrogen phosphate (MNXM1563729) + H2O (WATER)
Not balanced or not checked.
Compounds:
- [Pyruvate Dehydrogenase (Acetyl-Transferring)] (MNXM1563728; vmhM:M00219), C4H6N2O3*2, charge 0, SMILES [*]NC(=O)[C@H](CO)NC([*])=O
- phosphate (MNXM9; chebi:43474), HO4P, charge -2, SMILES [H]OP(=O)([O-])[O-]
- Hydrogen phosphate (MNXM1563729; vmhM:M00220), C3H4NO5P*2, charge -2, SMILES [*]N[C@@H](COP(=O)([O-])[O-])C([*])=O
- H2O (WATER; mnx:WATER), H2O, charge 0, SMILES [H]O[H]

The same reaction in each source database:
- VMH HMR_9516: Water + Hydrogen phosphate => hydrogenphosphate + [Pyruvate Dehydrogenase (Acetyl-Transferring)]
